Caption: Pharmacology of rapid-acting antidepressants in corticomesolimbic brain circuits. Preclinical data suggest that ketamine and other rapid-acting antidepressants potentiate excitatory synapses in mood-relevant brain regions, potentially reversing disease-induced deficits. New treatments may potentiate these connections while leaving synapses primarily involved in other brain functions unaltered. (a) The principle ketamine metabolic pathway occurs in the liver, resulting first in demethylation of ketamine to norketamine, followed by metabolism to the HNKs. The most prominent HNK metabolites are (2R,6R)- and (2S,6S)-HNK. (b) Rapid-acting antidepressants potentiate glutamatergic synapses. Ketamine, acting as an NMDAR antagonist, may act by preferentially blocking NMDARs localized to GABAergic interneurons, resulting in disinhibition of glutamatergic neurons and an increase in these neurons’ evoked release of glutamate. Ketamine may also act by inhibiting synaptic NMDARs that are activated by spontaneously released glutamate or via inhibition of extrasynaptic NMDARs. Alternatively (or in addition), ketamine conversion to (2R,6R; 2S,6S)-HNK may result in actions on glutamatergic neurons to promote glutamate release and AMPA receptor (AMPAR)-mediated excitation. All hypotheses converge on synaptic processes that strengthen excitatory synapses, activate cellular plasticity cascades, increase activity of AMPARs, and increase connectivity within circuits previously weakened by the pathophysiology underlying depression. Alternative approaches that may have the same net effect include inhibition of GABAα5Rs, resulting in disinhibition of glutamatergic neurons; inhibition of muscarinic acetylcholine receptors (not shown), resulting in inhibition of GABAergic neurons and disinhibition of glutamatergic neurons; inhibition of mGluR2s, resulting in increased probability of glutamate release; and direct activation of synaptic AMPARs and NMDARs (via AMPAkines or NMDAR modulators such as GLYX-13). Abbreviations: AKT, protein kinase B; AMPAR, α-amino-3-hydroxy-5-methyl-4-isoxazolepropionic acid receptor; BDNF, brain-derived neurotrophic factor; eEF2, eukaryotic elongation factor 2; ERK/MAPK, extracellular signal-regulated kinase/mitogen-activated kinase; GABAα5R, γ-aminobutyric acid α 5 receptor; GLYX-13, glyxins 13; GSK-3, glycogen synthase kinase-3; HNK, hydroxynorketamine; mGluR2, metabotropic glutamate receptor 2; NMDAR, N-methyl-D-aspartate receptor; mTORC1, mechanistic target of rapamycin complex 1.
Paper: Molecular Pharmacology and Neurobiology of Rapid-Acting Antidepressants. Todd D. Gould, et al. Annu Rev Pharmacol Toxicol. 2019 Jan 6;59:213-236. PMC6364552, Figure 1
Pathway figure: Pharmacology of rapid-acting antidepressants in corticomesolimbic brain circuits
